A biochemical reaction

[Equation]
O-Acetyl-L-serine + Zeatin <=> Lupinate + Acetate

[Compounds]
- Acetate (C00033, C2H4O2)
- Zeatin (C00371, C10H13N5O)
- O-Acetyl-L-serine (C00979, C5H9NO4)
- Lupinate (C01513, C13H18N6O3)

[Substrate-product pairs]
- Acetate / O-Acetyl-L-serine (RC00020)
- Zeatin / Lupinate (RC00856)

[Pathways]
- Zeatin biosynthesis (map00908)
- Biosynthesis of secondary metabolites (map01110)

The reaction described above: O-acetyl-L-serine acetate-lyase (adding N6-substituted adenine)
KEGG reaction R03133

[Enzymes]
- 4.2.99.14 Transferred to (EC 2.5.1.50)

[Cross-references]
- RHEA: 17336
